PaaR regulon
Nocardia farcinica IFM 10152, RegPrecise 3

Biological process: Phenylacetic acid degradation
Effector: Phenylacetyl-CoA
Regulator family: TetR
Regulator locus tag: nfa21560
Regulog: PaaR - Actinobacteria
Regulator type: Transcription factor
Regulation mode: repressor
Size: 14 genes in 3 operons
Method: comparative genomics reconstruction; positions are relative to the first gene's start codon

Regulated operons:
Operon paaJ-paaF-paaH-paaG-paaA-paaB-paaC-paaD-paaE-paaK
  Site: ACTGACCGAATGTTCGGTAATA at -49 (score 5.8)
  paaJ (nfa21570): Beta-ketoadipyl CoA thiolase (EC 2.3.1.-)
  paaF (nfa21580): Enoyl-CoA hydratase (EC 4.2.1.17)
  paaH (nfa21590): 3-hydroxybutyryl-CoA dehydrogenase (EC 1.1.1.157)
  paaG (nfa21600): Enoyl-CoA hydratase (EC 4.2.1.17)
  paaA (nfa21610): Phenylacetate-CoA oxygenase, PaaA subunit
  paaB (nfa21620): Phenylacetate-CoA oxygenase, PaaB subunit
  paaC (nfa21630): Phenylacetate-CoA oxygenase, PaaC subunit
  paaD (nfa21640): Phenylacetate-CoA oxygenase, PaaD subunit
  paaE (nfa21650): Probable phenylacetic acid degradation NADH oxidoreductase paaE (EC 1.-.-.-)
  paaK (nfa21660): Phenylacetate-coenzyme A ligase (EC 6.2.1.30)
Operon paaZ-ethD-paaI
  Site: AATTACCGACCGAATGTTCAGT at -36 (score 5.1)
  paaZ (nfa21550): Aldehyde dehydrogenase (EC 1.2.1.3), PaaZ
  ethD (nfa21540): Possible ethyl tert-butyl ether degradation protein EthD
  paaI (nfa21530): Phenylacetic acid degradation protein PaaI, thioesterase
Operon paaR
  Site: TATTACCGAACATTCGGTCAGT at -81 (score 6.1)
  paaR (nfa21560): Transcriptional regulator of phenylacetic acid degradation, TetR family
